IRE1A structure, activation and potential roles in cancer
The multiple roles of the unfolded protein response regulator IRE1α in cancer. Fiona Chalmers, et al. Mol Carcinog. ;58(9):1623-1630. PMC6692187, F1

IRE1α structure, activation and potential roles in cancer. IRE1α is an ER transmembrane protein containing both protein kinase and RNase domains on its cytoplasmic side. Schematic of IRE1α activation in response to the accumulation of unfolded proteins in the ER by dimerization and trans/autophosphorylation (left). Signaling from IRE1α includes activation of the JNK pathway, splicing of the mRNA for XBP1 and targeted degradation of specific RNA in a process called regulated IRE1-dependent decay or RIDD. Schematic of IRE1α domain structure and the location of specific mutations that are found in human cancers and described in the manuscript text (right, not to scale). ER, endoplasmic reticulum; IRE1α, inositol-requiring enzyme 1α; JNK, c-Jun N-terminal kinase; mRNA, messenger RNA; RIDD, regulated IRE1-dependent decay; XPB1, X-Box Binding Protein 1 [Color figure can be viewed at wileyonlinelibrary.com]

Possible Homo sapiens genes, matched automatically to the figure's text: XBP1, TRAF2, ID1, SPARC, PDGFRB, VEGFA
